A drug

Properties
Formula: C3H7O6P. 2Na. xH2O

Efficacy
Replenisher (phosphate)

The drug described above: Sodium glycerophosphate (USAN)
KEGG drug D10489

Classification
Anatomical Therapeutic Chemical (ATC) classification > B BLOOD AND BLOOD FORMING ORGANS > B05 BLOOD SUBSTITUTES AND PERFUSION SOLUTIONS > B05X I.V. SOLUTION ADDITIVES > B05XA Electrolyte solutions > B05XA14 Sodium glycerophosphate

Comment
Component in intravenous (parenteral) nutrition to provide phosphate
ATC code: B05XA14

Cross-references
CAS: 55073-41-1
PubChem: 172232582
